a 3'-end 2'-deoxyribonucleotidyl-deoxyribonucleotide-DNA + H2O = a 3'-end 2'-deoxyribonucleotide-DNA + a 2'-deoxyribonucleoside 5'-phosphate + H(+)
Rhea reaction RHEA:77911

Left side:
- a 3'-end 2'-deoxyribonucleotidyl-deoxyribonucleotide-DNA: GENERIC:19009; reactive part a 3'-terminal 2'-deoxyribonucleotidyl-deoxyribonucleotide residue (CHEBI:228185)
- H2O [water]: CHEBI:15377; formula H2O, charge 0; SMILES O
Right side:
- a 3'-end 2'-deoxyribonucleotide-DNA: GENERIC:13863; reactive part 3'-end deoxyribonucleotide residue (CHEBI:138148)
- a 2'-deoxyribonucleoside 5'-phosphate [2'-deoxynucleoside 5'-monophosphate(2−)]: CHEBI:65317; formula C5H8O6PR, charge -2; SMILES *[C@H]1C[C@H](O)[C@@H](COP(=O)([O-])[O-])O1
- H(+) [hydron]: CHEBI:15378; formula H, charge 1; SMILES [H+]
Reaction SMILES (left to right): *[C@H]1C[C@H](OP(=O)([O-])OC[C@H]2O[C@@H](*)C[C@@H]2O)[C@@H](COP(*)(=O)[O-])O1.[H]O[H]>>*[C@H]1C[C@H](O)[C@@H](COP(*)(=O)[O-])O1.*[C@H]1C[C@H](O)[C@@H](COP(=O)([O-])[O-])O1.[H+]
Status: approved, chemically balanced.

Enzymes curated in Swiss-Prot (3 proteins, 3 organisms):
- Homo sapiens (Human): POLG, DNA polymerase subunit gamma-1 (P54098; physiological direction left-to-right; experimental; PMID:10827171, PMID:11477094, PMID:11897778, PMID:26095671, PMID:9558343)
- Mus musculus (Mouse): Polg, DNA polymerase subunit gamma-1 (P54099; physiological direction left-to-right; experimental; PMID:15164064, PMID:26095671)
- Rattus norvegicus (Rat): Polg, DNA polymerase subunit gamma-1 (Q9QYV8; physiological direction left-to-right; by similarity)

Literature: PMID:11477094
